GOPC: pathway-derived functional interactions
Reactome functional interaction network. Organism: Homo sapiens.

GOPC is functionally linked, without direction, to [same complex, shared input] RHOQ.
GOPC is functionally linked, without direction, to [same complex] CFTR.